Taurolithocholic Acid
Mus musculus, Comparative Toxicogenomics Database, MeSH D013658

Interactions in context:
- HSD11B1 gene mutant form results in increased abundance of Taurolithocholic Acid (PMID 25061560)
- POR gene mutant form results in increased abundance of Taurolithocholic Acid (PMID 25034404)
- SLCO1A1 protein affects the abundance of Taurolithocholic Acid (PMID 22461449)
- SMAD3 protein results in increased abundance of Taurolithocholic Acid (PMID 23034213)

Effects on cell and tissue processes:
- [NR1H4 protein results in decreased bile acid biosynthetic process] which results in decreased abundance of Taurolithocholic Acid, in Liver (PMID 29968724)
- [1-Naphthylisothiocyanate affects bile acid metabolic process] which results in decreased abundance of Taurolithocholic Acid, in Bile (PMID 37348807)
- [1-Naphthylisothiocyanate affects bile acid metabolic process] which results in increased abundance of Taurolithocholic Acid, in Liver (PMID 32579994, 37348807)
- [1-Naphthylisothiocyanate affects bile acid metabolic process] which results in increased abundance of Taurolithocholic Acid, in Plasma (PMID 37348807)
- [2,3,7,8-tetrachlorodibenzofuran results in increased bile acid metabolic process] which results in increased abundance of Taurolithocholic Acid, in Liver (PMID 25768209)
- [2,3,7,8-tetrachlorodibenzofuran results in increased bile acid metabolic process] which results in increased abundance of Taurolithocholic Acid, in Feces (PMID 25768209)
- [beta-hexachlorocyclohexane affects bile acid metabolic process] which results in increased abundance of Taurolithocholic Acid, in Gallbladder (PMID 28392238)
- [Dichlorodiphenyl Dichloroethylene affects bile acid metabolic process] which results in increased abundance of Taurolithocholic Acid, in Gallbladder (PMID 28392238)
- [dihydrotanshinone I affects bile acid metabolic process] which results in decreased hydroxylation of Taurolithocholic Acid, in Microsomes, Liver (PMID 36804361)
- [Ketoconazole affects bile acid metabolic process] which results in decreased hydroxylation of Taurolithocholic Acid, in Microsomes, Liver (PMID 36804361)
- SEW2871 inhibits the reaction [[1-Naphthylisothiocyanate affects bile acid metabolic process] which results in increased abundance of Taurolithocholic Acid], in Liver (PMID 32579994)
- tectorigenin inhibits the reaction [[1-Naphthylisothiocyanate affects bile acid metabolic process] which results in increased abundance of Taurolithocholic Acid], in Plasma (PMID 37348807)
- tectorigenin inhibits the reaction [[1-Naphthylisothiocyanate affects bile acid metabolic process] which results in increased abundance of Taurolithocholic Acid], in Liver (PMID 37348807)
- [[Ethinyl Estradiol co-treated with Metformin] results in decreased bile acid secretion] which results in decreased secretion of Taurolithocholic Acid, in Liver (PMID 34058177)
- [Ethinyl Estradiol results in decreased bile acid secretion] which results in decreased secretion of Taurolithocholic Acid, in Liver (PMID 34058177)
- [1-(2-cyano-3,12-dioxooleana-1,9-dien-28-oyl) imidazole results in increased canalicular bile acid transport] which results in decreased abundance of Taurolithocholic Acid, in Liver (PMID 32738332)
- [KEAP1 gene mutant form affects canalicular bile acid transport] which results in decreased abundance of Taurolithocholic Acid, in Liver (PMID 32738332)
- [NFE2L2 gene mutant form affects canalicular bile acid transport] which results in increased abundance of Taurolithocholic Acid, in Bile (PMID 32738332)
- [Taurocholic Acid co-treated with Taurochenodeoxycholic Acid co-treated with Taurolithocholic Acid] results in decreased cell population proliferation, in Hepatocytes, Cells, Cultured (PMID 24742700)
- [Clofibrate affects regulation of bile acid metabolic process] which results in increased abundance of Taurolithocholic Acid, in Bile (PMID 29175453)
- [Methamphetamine results in decreased regulation of bile acid metabolic process] which results in decreased abundance of Taurolithocholic Acid, in Cecum (PMID 35688268)
- [obeticholic acid results in decreased regulation of bile acid metabolic process] which results in increased abundance of Taurolithocholic Acid, in Cecum (PMID 35688268)
